# nucleotide-excision repair factor 4 complex
Organism: Saccharomyces cerevisiae S288C
Source: CYC2008 curated catalogue

Subunits:
- ABF1
- ELC1
- RAD16
- RAD7

Method: Affinity Capture-Western
References: PMID 15226437